Ortholog: secreted effector protein SifA
KEGG ortholog K15347
Symbol: sifA

Pathways
Salmonella infection (map05132)

Networks
nt06181
Salmonella
N01298
Salmonella SifA to microtubule plus-end directed transport
N01301
Salmonella SifA to Tethering of late endosomes and lysosomes

References
Bakowski MA et al. Salmonella-containing vacuoles: directing traffic and nesting to grow. Traffic 9:2022-31 (2008) DOI: 10.1111/j.1600-0854.2008.00827.x PMID:18778407
Diacovich L et al. Interaction between the SifA virulence factor and its host target SKIP is essential for Salmonella pathogenesis. J Biol Chem 284:33151-60 (2009) DOI: 10.1074/jbc.M109.034975 PMID:19801640
